HDHD3 (haloacid dehalogenase-like hydrolase domain containing 3)
Signalling relations curated in SPIKE. Organism: Homo sapiens.

- Interacts with: TRIP13 (IP) [PMID 16189514]